MNXR102933: Phospholipid: diacylglycerol acyltransferase (18:1(9Z))

Reaction: 1,2-Diacyl-sn-glycerol (1,2-di-(11Z)-octadecenoyl, 18:1(11Z)/18:1(11Z)) + 1-hexadecanoyl,2-(9Z)-octadecenoyl-sn-glycerol 3-phosphate = Triacylglycerol (18:1(11Z)/18:1(11Z)/18:1(9Z)) + 1-hexadecanoyl-sn-glycero-3-phosphate
Not balanced or not checked.
Compounds:
- 1,2-Diacyl-sn-glycerol (1,2-di-(11Z)-octadecenoyl, 18:1(11Z)/18:1(11Z)) (MNXM145577; biggM:12dgr18111Z18111Z)
- 1-hexadecanoyl,2-(9Z)-octadecenoyl-sn-glycerol 3-phosphate (MNXM145699; biggM:pa1601819Z)
- Triacylglycerol (18:1(11Z)/18:1(11Z)/18:1(9Z)) (MNXM728163; biggM:tag18111Z18111Z1819Z)
- 1-hexadecanoyl-sn-glycero-3-phosphate (MNXM732965; chebi:57518), C19H37O7P, charge -2, SMILES CCCCCCCCCCCCCCCC(=O)OC[C@@H](O)COP(=O)([O-])[O-]

The same reaction in each source database:
- BiGG PLDAGAT18111Z18111Z1819Z1 (Phospholipid: diacylglycerol acyltransferase (18:1(9Z))): 1-hexadecanoyl-sn-glycerol 3-phosphate + Triacylglycerol (18:1(11Z)/18:1(11Z)/18:1(9Z)) = 1,2-Diacyl-sn-glycerol (1,2-di-(11Z)-octadecenoyl, 18:1(11Z)/18:1(11Z)) + 1-hexadecanoyl,2-(9Z)-octadecenoyl-sn-glycerol 3-phosphate
